A human gene variant entry

Variations:
  mutation S718P; ClinVar: 161992; dbSNP: rs672601307
  mutation S718C; ClinVar: 161993; dbSNP: rs672601308
  mutation P720R; ClinVar: 161995; dbSNP: rs672601311

Networks:
  CRH-ACTH-cortisol signaling (nt06310)
  Cushing syndrome (nt06360)

Diseases:
  Pituitary adenomas (H01102)
  Cushing syndrome (H01431)

The variant described above: USP8 mutation
KEGG variant 9101v1, Homo sapiens
Type: 
Gene: USP8  ubiquitin carboxyl-terminal hydrolase 8 isoform a

References:
  Theodoropoulou M et al. Decoding the genetic basis of Cushing's disease: USP8 in the spotlight. Eur J Endocrinol 173:M73-83 (2015) doi:10.1530/EJE-15-0320
  Reincke M et al. Mutations in the deubiquitinase gene USP8 cause Cushing's disease. Nat Genet 47:31-8 (2015) doi:10.1038/ng.3166
